Data on one enzyme class from the literature (BRENDA)

Natural substrates and products:
- sulfation is used as a self-resistance strategy that leads to the in vivo inactivation of liposidomycins as well as that of the A-90289s; Streptomyces sp., Streptomyces sp. SANK 60405 [Koryakina 2011]
- an aryl sulfate + desulfo-A-90289A -> a phenol + A-90289A (LipB is a sulfotransferase involved in A-90289 biosynthesis. Sulfate incorporation by LipB might represent a self resistance strategy that leads to inactivation of the antibiotic A-90289s and lipsodiomycins); Streptomyces sp., Streptomyces sp. SANK 60405 [Funabashi 2010]

Substrates and products:
- 4-nitrophenyl sulfate + desulfo-A-90289A -> 4-nitrophenol + A-90289A; Streptomyces sp., Streptomyces sp. SANK 60405 [Koryakina 2011]
- 4-nitrophenyl sulfate + desulfo-A-90289A -> 4-nitrophenol + A-90289A (sulfate transfer occurs at the 2-hydroxyl. The enzyme shows no activity with 3'-phosphoadenylyl sulfate); Streptomyces sp., Streptomyces sp. SANK 60405 [Funabashi 2010]
- 4-nitrophenyl sulfate + uridine -> 4-nitrophenol + uridine 2'-sulfate; Streptomyces sp., Streptomyces sp. SANK 60405 [Koryakina 2011]

Function:
- malfunction (the DELTALipB mutant strain produces desulfo-A-90289s); Streptomyces sp. [Funabashi 2010]
- physiological function (LipB is a sulfotransferase involved in A-90289 biosynthesis. Sulfate incorporation by LipB might represent a self resistance strategy that leads to inactivation of the antibiotic A-90289s and lipsodiomycins); Streptomyces sp. [Funabashi 2010]

Variants:
- colorimetric, high-throughput assay suitable for optimizing the activity of the recently discovered sulfotransferase LipB, by directed evolution. Mutant LipBs with significantly improved activity are not identified; Streptomyces sp. [Koryakina 2011]

pH optimum:
- 8 (assay at); Streptomyces sp. [Funabashi 2010, Koryakina 2011]

Temperature optimum:
- 25 °C (assay at); Streptomyces sp. [Koryakina 2011]
- 30 °C (assay at); Streptomyces sp. [Funabashi 2010]

Cloning:
- expression in Escherichia coli; Streptomyces sp. [Funabashi 2010, Koryakina 2011]

Purification:
- recombinant enzyme; Streptomyces sp. [Funabashi 2010]

Enzyme: EC 2.8.2.B5: desulfo-A-90289A sulfotransferase.
Protein:
- Streptomyces sp., Streptomyces sp. SANK 60405 [Koryakina 2011]
- lipB (D4QF15); Streptomyces sp., Streptomyces sp. SANK 60405 [Funabashi 2010]
Names used:
- LipB (ambiguous); Streptomyces sp. [Funabashi 2010, Koryakina 2011]

References:
[Funabashi 2010] Funabashi, M.; Baba, S.; Nonaka, K.; Hosobuchi, M.; Fujita, Y.; Shibata, T.; Van Lanen, S.G. The biosynthesis of liposidomycin-like A-90289 antibiotics featuring a new type of sulfotransferase (2010), Chembiochem, 11, 184-190.
[Koryakina 2011] Koryakina, I.; Neville, J.; Nonaka, K.; van Lanen, S.G.; Williams, G.J. A high-throughput screen for directed evolution of the natural product sulfotransferase LipB (2011), J. Biomol. Screen., 16, 845-851.